Drug: Prenoxdiazine hydrochloride
KEGG drug D08417
Also called: libexin (TN)

[Properties]
  Formula: C23H27N3O. HCl
  Exact mass: 397.1921
  Mol weight: 397.94

[Efficacy]
  Antitussive

[Classification]
  Anatomical Therapeutic Chemical (ATC) classification > R RESPIRATORY SYSTEM > R05 COUGH AND COLD PREPARATIONS > R05D COUGH SUPPRESSANTS, EXCL. COMBINATIONS WITH EXPECTORANTS > R05DB Other cough suppressants > R05DB18 Prenoxdiazine

[Comment]
  ATC code: R05DB18
  Chemical structure group: DG01090

[Cross-references]
  CAS: 982-43-4
  PubChem: 96025103
  LigandBox: D08417
  NIKKAJI: J300.655G
